# PLAG1 (PLAG1 zinc finger)

Organism: Homo sapiens
Source: CollecTRI
Content: signed transcription factor to target gene interactions collected from curated and text-mined resources

Activated targets (8):
- XRCC1 (X-ray repair cross complementing 1): TRRUST (sign from the factor's usual mode); PMID 16596326
- PLAG1 (PLAG1 zinc finger): ExTRI (sign from the factor's usual mode); PMID 10029085, 11284386
- CTNNB1 (catenin beta 1): GEREDB; PMID 16108035
- CD44 (CD44 molecule (IN blood group)): ExTRI (sign from the factor's usual mode); PMID 21858056
- EGR1 (early growth response 1): ExTRI, NTNU curated; PMID 21858056
- CRLF1 (cytokine receptor like factor 1): ExTRI, TRRUST; PMID 14712223
- ABCC6 (ATP binding cassette subfamily C member 6): DoRothEA-A, HTRI, SIGNOR, TRRUST; PMID 18850323
- IGF2 (insulin like growth factor 2): ExTRI, GEREDB, GOA, SIGNOR, TRRUST; PMID 10646861, 11284386, 11888928, 14695992, 14712223, 16108035, 16207715, 23023303
